A human disease entry

Genes:
  (HMND2) HSPB8 (heat shock protein family B (small) member 8)
  (HMND3) HSPB1 (heat shock protein family B (small) member 1)
  (HMND4) HSPB3 (heat shock protein family B (small) member 3)
  (HMND5) GARS1 (glycyl-tRNA synthetase 1)
  (HMND6) FBXO38 (F-box protein 38)
  (HMND7) SLC5A7 (solute carrier family 5 member 7)
  (HMND8) TRPV4 (transient receptor potential cation channel subfamily V member 4)
  (HMND9) WARS1 (tryptophanyl-tRNA synthetase 1)
  (HMND10) EMILIN1 (elastin microfibril interfacer 1)
  (HMND11) SPTAN1 (spectrin alpha, non-erythrocytic 1)
  (HMND12/HMNR6) REEP1 (receptor accessory protein 1)
  (HMND13) BSCL2 (BSCL2 lipid droplet biogenesis associated, seipin)
  (HMND14) DCTN1 (dynactin subunit 1)
  (HMND15) BAG3 (BAG cochaperone 3)
  (HMNR1) IGHMBP2 (immunoglobulin mu DNA binding protein 2)
  (HMNR2) SIGMAR1 (sigma non-opioid intracellular receptor 1)
  (HMNR4) PLEKHG5 (pleckstrin homology and RhoGEF domain containing G5)
  (HMNR5) DNAJB2 (DnaJ heat shock protein family (Hsp40) member B2)
  (HMNR7) VWA1 (von Willebrand factor A domain containing 1)
  (HMNR8) SORD (sorbitol dehydrogenase)
  (HMNR9) COQ7 (coenzyme Q7, hydroxylase)
  (HMNR10) VRK1 (VRK serine/threonine kinase 1)
  (HMNR11) RTN2 (reticulon 2)
  (HMNX) ATP7A (ATPase copper transporting alpha)

Pathways:
  Cholinergic synapse (hsa04725)
  Neuroactive ligand signaling (hsa04082)
  IGSF CAM signaling (hsa04517)

Networks:
  Regulation of kinetochore-microtubule interactions (nt06515)
  Cytoskeleton in neurons (nt06541)
  Neuroactive ligand signaling (nt06544)
  IgSF CAM signaling (nt06546)

The disease described above: Distal hereditary motor neuropathies
KEGG disease H00856
Category: Nervous system disease

Distal hereditary motor neuropathies (dHMN) comprise a heterogenous group of diseases that share the common feature of a length-dependent predominantly motor neuropathy. Many forms of dHMN have minor sensory abnormalities and/or a significant upper-motor-neuron component, and there is often an overlap with the axonal forms of Charcot-Marie-Tooth disease (CMT) and with juvenile forms of amyotrophic lateral sclerosis and hereditary spastic paraplegia. The causative genes with autosomal dominant, recessive, and X-linked patterns of inheritance have implicated proteins with diverse functions. Distal HMN are classified into phenotypic subtypes according to age at onset, mode of inheritance, and presence of additional features.

Subgroups:
  Autosomal dominant distal hereditary motor neuropathy (HMND)
  Autosomal recessive distal hereditary motor neuropathy (HMNR)
  X-linked distal hereditary motor neuropathy (HMNX)

Classification:
  Human diseases in ICD-11 classification > 08 Diseases of the nervous system > Motor neuron diseases or related disorders > 8B61  Spinal muscular atrophy
  Pathway-based classification of diseases > Signal transduction > nt06544  Neuroactive ligand signaling
  Pathway-based classification of diseases > Cellular processes > nt06546  IgSF CAM signaling
  Pathway-based classification of diseases > Cellular processes > nt06515  Regulation of kinetochore-microtubule interactions
  Pathway-based classification of diseases > Cellular processes > nt06541  Cytoskeleton in neurons

Cross-references:
  ICD-11: 8B61.4
  MeSH: D009134
  OMIM: 182960 158590 608634 613376 600794 615575 158580 600175 617721 620080 620528 614751 619112 607641 621094 604320 605726 611067 614881 620011 619216 618912 620402 620542 620854 300489

References:
  Rossor AM et al. The distal hereditary motor neuropathies. J Neurol Neurosurg Psychiatry 83:6-14 (2012) doi:10.1136/jnnp-2011-300952
  Reilly MM and Shy ME. Diagnosis and new treatments in genetic neuropathies. J Neurol Neurosurg Psychiatry 80:1304-14 (2009) doi:10.1136/jnnp.2008.158295
  Irobi J et al. Hot-spot residue in small heat-shock protein 22 causes distal motor neuropathy. Nat Genet 36:597-601 (2004) PMID:15122253 [HMND2]
  Evgrafov OV et al. Mutant small heat-shock protein 27 causes axonal Charcot-Marie-Tooth disease and distal hereditary motor neuropathy. Nat Genet 36:602-6 (2004) PMID:15122254 [HMND3]
  Kolb SJ et al. Mutant small heat shock protein B3 causes motor neuropathy: utility of a candidate gene approach. Neurology 74:502-6 (2010) PMID:20142617 [HMND4]
  Antonellis A et al. Glycyl tRNA synthetase mutations in Charcot-Marie-Tooth disease type 2D and distal spinal muscular atrophy type V. Am J Hum Genet 72:1293-9 (2003) PMID:12690580 [HMND5]
  Sumner CJ et al. A dominant mutation in FBXO38 causes distal spinal muscular atrophy with calf predominance. Am J Hum Genet 93:976-83 (2013) PMID:24207122 [HMND6]
  Barwick KE et al. Defective presynaptic choline transport underlies hereditary motor neuropathy. Am J Hum Genet 91:1103-7 (2012) PMID:23141292 [HMND7]
  Auer-Grumbach M et al. Alterations in the ankyrin domain of TRPV4 cause congenital distal SMA, scapuloperoneal SMA and HMSN2C. Nat Genet 42:160-4 (2010) PMID:20037588 [HMND8]
  Tsai PC et al. A recurrent WARS mutation is a novel cause of autosomal dominant distal hereditary motor neuropathy. Brain 140:1252-1266 (2017) PMID:28369220 [HMND9]
  Capuano A et al. Diagnostic Exome Sequencing Identifies a Novel Gene, EMILIN1, Associated with Autosomal-Dominant Hereditary Connective Tissue Disease. Hum Mutat 37:84-97 (2016) PMID:26462740 [HMND10]
  Beijer D et al. Nonsense mutations in alpha-II spectrin in three families with juvenile onset hereditary motor neuropathy. Brain 142:2605-2616 (2019) PMID:31332438 [HMND11]
  Beetz C et al. Exome sequencing identifies a REEP1 mutation involved in distal hereditary motor neuropathy type V. Am J Hum Genet 91:139-45 (2012) PMID:22703882 [HMND12]
  Windpassinger C et al. Heterozygous missense mutations in BSCL2 are associated with distal hereditary motor neuropathy and Silver syndrome. Nat Genet 36:271-6 (2004) PMID:14981520 [HMND13]
  Puls I et al. Mutant dynactin in motor neuron disease. Nat Genet 33:455-6 (2003) PMID:12627231 [HMND14]
  de Fuenmayor-Fernandez de la Hoz CP et al. Distal hereditary motor neuronopathy as a new phenotype associated with variants in BAG3. J Neurol 271:986-994 (2024) PMID:37907725 [HMND15]
  Grohmann K et al. Mutations in the gene encoding immunoglobulin mu-binding protein 2 cause spinal muscular atrophy with respiratory distress type 1. Nat Genet 29:75-7 (2001) PMID:11528396 [HMNR1]
  Li X et al. A SIGMAR1 splice-site mutation causes distal hereditary motor neuropathy. Neurology 84:2430-7 (2015) PMID:26078401 [HMNR2]
  Maystadt I et al. The nuclear factor kappaB-activator gene PLEKHG5 is mutated in a form of autosomal recessive lower motor neuron disease with childhood onset. Am J Hum Genet 81:67-76 (2007) PMID:17564964 [HMNR4]
  Blumen SC et al. A rare recessive distal hereditary motor neuropathy with HSJ1 chaperone mutation. Ann Neurol 71:509-19 (2012) PMID:22522442 [HMNR5]
  Schottmann G et al. Recessive REEP1 mutation is associated with congenital axonal neuropathy and diaphragmatic palsy. Neurol Genet 1:e32 (2015) PMID:27066569 [HMNR6]
  Deschauer M et al. Bi-allelic truncating mutations in VWA1 cause neuromyopathy. Brain 144:574-583 (2021) PMID:33459760 [HMNR7]
  Cortese A et al. Biallelic mutations in SORD cause a common and potentially treatable hereditary neuropathy with implications for diabetes. Nat Genet 52:473-481 (2020) PMID:32367058 [HMNR8]
  Jacquier A et al. Homozygous COQ7 mutation: a new cause of potentially treatable distal hereditary motor neuropathy. Brain 146:3470-3483 (2023) PMID:36454683 [HMNR9]
  Gonzaga-Jauregui C et al. Mutations in VRK1 associated with complex motor and sensory axonal neuropathy plus microcephaly. JAMA Neurol 70:1491-8 (2013) PMID:24126608 [HMNR10]
  Maroofian R et al. Reticulon 2 deficiency results in an autosomal recessive distal motor neuropathy with lower limb spasticity. Brain 147:2334-2343 (2024) PMID:38527963 [HMNR11]
  Kennerson ML et al. Missense mutations in the copper transporter gene ATP7A cause X-linked distal hereditary motor neuropathy. Am J Hum Genet 86:343-52 (2010) PMID:20170900 [HMNRX]
